Reaction: hydroxycinnamoyl glucosyltransferase
KEGG reaction R08534

[Equation]
UDP-glucose + 4-Coumarate <=> UDP + p-Coumaroyl-D-glucose

[Compounds]
- UDP (C00015, C9H14N2O12P2)
- UDP-glucose (C00029, C15H24N2O17P2)
- 4-Coumarate (C00811, C9H8O3)
- p-Coumaroyl-D-glucose (C16827, C15H18O8)

[Substrate-product pairs]
- UDP / UDP-glucose (RC00005)
- 4-Coumarate / p-Coumaroyl-D-glucose (RC00523)

[Enzymes]
- hydroxycinnamate 4-beta-glucosyltransferase (EC 2.4.1.126)
